Omeprazole
Homo sapiens, Comparative Toxicogenomics Database, MeSH D009853

Omeprazole results in increased expression of mRNA:
- CYP3A5, CYP3A7, SLCO1A2, UGT1A1, UGT1A10, UGT1A2, UGT1A3, UGT1A4, UGT1A5, UGT1A6, UGT1A7, UGT1A8, UGT1A9 (PMID 19118567)
- ALDH1A3, ALDH3A1, CYP1A2, CYP1B1 (PMID 12040753)
- ABCA1 (PMID 20060385)
- CYP1A1 (PMID 10859152)
- CYP2B6 (PMID 17954527)
- CYP3A4 (PMID 12235278)
- HAMP (PMID 31669099)
- HMOX1 (PMID 16712795)
- TMPRSS2 (PMID 32808185)

Omeprazole results in increased expression of protein:
- CDKN1A, DDIT3 (PMID 27358234)
- CYP1A1, CYP1A2 (PMID 12841937)
- ABCG2 (PMID 20804740)
- AHR (PMID 25797602)
- CYP3A4 (PMID 9744552)
- HMOX1 (PMID 27725188)
- PRL (PMID 20726208)

Omeprazole results in decreased expression of mRNA:
- ABCB4, ADH1C (PMID 12040753)
- AHR, CXCR4 (PMID 25826687)
- ACE2 (PMID 32808185)

Omeprazole results in increased activity of protein:
- CYP1A2, CYP2B6 (PMID 19118567)
- AHR (PMID 16109480)
- CASP3 (PMID 18336733)
- NR1I2 (PMID 25680588)

Omeprazole results in decreased activity of protein:
- ABCB11 (PMID 20829430)
- CTSB (PMID 34871754)
- CYP1A2 (PMID 16035375)
- CYP2C19 (PMID 15306208)

Omeprazole affects the expression of mRNA:
- HLA-B, HLA-DMA, HLA-G (PMID 25811541)
- CYP1B1 (PMID 25826687)

Omeprazole affects the localization of protein:
- AHR, ARNT (PMID 25826687)

Omeprazole results in increased cleavage of protein:
- CASP3, PARP1 (PMID 15461867)

Omeprazole results in increased activity of promoter:
- CYP1A1, CYP1A2 (PMID 18502397)

Omeprazole results in increased expression of mRNA alternative form:
- ABCG2 (PMID 20804740)

Omeprazole analog results in increased activity of protein:
- CASP3 (PMID 18336733)

Omeprazole analog results in increased cleavage of protein:
- CASP8 (PMID 18336733)

Omeprazole results in increased secretion of protein:
- HAMP (PMID 31669099)

Omeprazole results in increased phosphorylation of protein:
- PLA2G4A (PMID 25797602)

Interactions in context:
- Omeprazole promotes the reaction [Cisplatin results in increased expression of ABCB1 protein] (PMID 30452898)
- [Omeprazole results in increased susceptibility to Cisplatin] which results in decreased expression of ABCC2 protein (PMID 35447140)
- Omeprazole inhibits the reaction [ABCG2 protein results in increased transport of lucifer yellow] (PMID 31348918)
- AG-879 inhibits the reaction [Omeprazole results in increased activity of AHR protein] (PMID 21861773)
- AHR protein affects the reaction [Omeprazole results in decreased expression of CXCR4 mRNA] (PMID 25826687)
- AHR protein affects the reaction [Omeprazole results in increased expression of HAMP mRNA] (PMID 31669099)
- AHR protein affects the susceptibility to [Omeprazole results in increased expression of CYP1A1 mRNA] (PMID 20171196)
- AHR protein affects the susceptibility to [Omeprazole results in increased expression of CYP1A2 mRNA] (PMID 20171196)
- AHR protein mutant form inhibits the reaction [Omeprazole results in increased expression of CYP1A1 mRNA] (PMID 21703235)
- AHR protein promotes the reaction [Omeprazole results in decreased expression of AHR mRNA] (PMID 25826687, 25826687)
- AHR protein promotes the reaction [Omeprazole results in decreased expression of CYP1A1 mRNA] (PMID 25826687)
- AHR protein results in increased susceptibility to Omeprazole (PMID 25826687)
- BMX mRNA affects the reaction [Omeprazole results in increased activity of AHR protein] (PMID 21861773)
- Omeprazole binds to and results in increased activity of AHR protein (PMID 9139728)
- Omeprazole promotes the reaction [AHR protein binds to CYP1A1 promoter] (PMID 21703235, 25826687)
- Omeprazole promotes the reaction [AHR protein binds to CYP1B1 promoter] (PMID 21703235)
- omeprazole sulfide inhibits the reaction [Omeprazole results in increased activity of AHR protein] (PMID 16109480)
- Puromycin inhibits the reaction [Omeprazole results in increased expression of AHR protein] (PMID 25797602)
- Omeprazole promotes the reaction [ARNT protein binds to CYP1A1 promoter] (PMID 21703235)
- Omeprazole promotes the reaction [ARNT protein binds to CYP1B1 promoter] (PMID 21703235)
- Omeprazole inhibits the reaction [ATP7A protein results in increased activity of TYR protein] (PMID 25337692)
- Omeprazole inhibits the reaction [Cisplatin results in increased expression of BAX protein] (PMID 30452898)
- Omeprazole inhibits the reaction [Cisplatin results in decreased expression of BCL2 protein] (PMID 30452898)
- Omeprazole inhibits the reaction [Cisplatin results in increased cleavage of CASP3 protein] (PMID 30452898)
- [Omeprazole co-treated with CCKBR protein] results in increased expression of IER3 (PMID 17704804)
- herbimycin inhibits the reaction [Omeprazole results in increased expression of CYP1A1 mRNA] (PMID 26187180)
- Omeprazole promotes the reaction [EP300 protein binds to CYP1A1 promoter] (PMID 21703235)
- Omeprazole promotes the reaction [NCOA1 protein binds to CYP1A1 promoter] (PMID 21703235)
- Omeprazole results in increased expression of and results in increased activity of CYP1A2 protein (PMID 15802389, 31863871)
- [Omeprazole results in increased expression of CYP1A2 protein] which results in decreased alkylation of Phenacetin (PMID 22524704)
- Omeprazole promotes the reaction [EP300 protein binds to CYP1B1 promoter] (PMID 21703235)
- Omeprazole promotes the reaction [NCOA1 protein binds to CYP1B1 promoter] (PMID 21703235)
- [5-bromotryptamine analog results in decreased activity of CYP2C19 protein] which results in decreased metabolism of Omeprazole (PMID 26599973)
- [5-chlorotryptamine analog results in decreased activity of CYP2C19 protein] which results in decreased metabolism of Omeprazole (PMID 26599973)
- [5-fluoro-alpha-methyltryptamine analog results in decreased activity of CYP2C19 protein] which results in decreased metabolism of Omeprazole (PMID 26599973)
- [5-fluorotryptamine analog results in decreased activity of CYP2C19 protein] which results in decreased metabolism of Omeprazole (PMID 26599973)
- [5-methoxy-N,N-diisopropyltryptamine analog results in decreased activity of CYP2C19 protein] which results in decreased metabolism of Omeprazole (PMID 26599973)
- [5-methyltryptamine analog results in decreased activity of CYP2C19 protein] which results in decreased metabolism of Omeprazole (PMID 26599973)
- [7-methyltryptamine analog results in decreased activity of CYP2C19 protein] which results in decreased metabolism of Omeprazole (PMID 26599973)
- [Chloramphenicol results in decreased activity of CYP2C19 protein] which results in decreased metabolism of Omeprazole (PMID 26599973)
- CYP2C19 gene alternative form results in decreased metabolism of Omeprazole (PMID 20573087)
- CYP2C19 protein affects the metabolism of Omeprazole (PMID 14586384, 15286053, 15626586)
- CYP2C19 protein results in increased hydroxylation of Omeprazole (PMID 12637241, 18511451, 22634058)
- CYP2C19 protein results in increased metabolism of Omeprazole (PMID 11752104, 12464242, 12467917)
- [Fluconazole results in decreased activity of CYP2C19 protein] which results in decreased metabolism of Omeprazole (PMID 26599973)
- [indopan results in decreased activity of CYP2C19 protein] which results in decreased metabolism of Omeprazole (PMID 26599973)
- [N,N-diallyl-5-methoxytryptamine results in decreased activity of CYP2C19 protein] which results in decreased metabolism of Omeprazole (PMID 26599973)
- [N,N-diisopropyltryptamine analog results in decreased activity of CYP2C19 protein] which results in decreased metabolism of Omeprazole (PMID 26599973)
- Omeprazole affects the reaction [CYP2C19 protein affects the metabolism of Warfarin] (PMID 18520598)
- Omeprazole inhibits the reaction [CYP2C19 protein results in decreased methylation of adinazolam] (PMID 9600717)
- Omeprazole inhibits the reaction [CYP2C19 protein results in increased chemical synthesis of 4-hydroxymephenytoin] (PMID 21915887)
- Omeprazole inhibits the reaction [CYP2C19 protein results in increased hydroxylation of Mephenytoin] (PMID 15258107)
- Omeprazole inhibits the reaction [CYP2C19 protein results in increased metabolism of auriculasin] (PMID 31515991)
- Omeprazole inhibits the reaction [CYP2C19 protein results in increased metabolism of Fluoxetine] (PMID 11752104)
- Omeprazole inhibits the reaction [CYP2C19 protein results in increased metabolism of Mephenytoin] (PMID 21915887)
- Omeprazole inhibits the reaction [CYP2C19 protein results in increased oxidation of 2-oxo-clopidogrel] (PMID 19812348)
- Omeprazole inhibits the reaction [CYP2C19 protein results in increased oxidation of Clopidogrel] (PMID 19812348)
- [Omeprazole results in decreased activity of CYP2C19 protein] which results in decreased chemical synthesis of 16-O-demethylaconitine metabolite (PMID 21277363)
- [Omeprazole results in decreased activity of CYP2C19 protein] which results in decreased chemical synthesis of Aconitine metabolite (PMID 21277363)
- [Tryptamines analog results in decreased activity of CYP2C19 protein] which results in decreased metabolism of Omeprazole (PMID 26599973)
- Omeprazole inhibits the reaction [CYP2C9 protein results in increased hydroxylation of Diclofenac] (PMID 15258107)
- Omeprazole results in increased expression of and results in increased activity of CYP2E1 protein (PMID 15802389)
- CYP3A4 protein affects the metabolism of Omeprazole (PMID 15286053, 15626586)
- CYP3A4 protein results in increased metabolism of Omeprazole (PMID 12485723, 17565714, 22634058)
- NR1I2 protein affects the reaction [Omeprazole results in increased expression of CYP3A4 mRNA] (PMID 12695340)
- Omeprazole inhibits the reaction [CYP3A4 protein results in increased oxidation of 7-benzyloxy-4-trifluoromethylcoumarin] (PMID 19299527)
- [Omeprazole results in increased activity of NR1I2 protein] which results in increased expression of CYP3A4 mRNA (PMID 17041008)
- Omeprazole results in increased expression of and results in increased activity of CYP3A4 protein (PMID 15802389)
- 2-methyl-2H-pyrazole-3-carboxylic acid (2-methyl-4-o-tolylazophenyl)amide inhibits the reaction [Omeprazole results in increased expression of HAMP mRNA] (PMID 31669099)
- Acetylcysteine promotes the reaction [Omeprazole results in increased expression of HMOX1 mRNA] (PMID 27725188)
- Acetylcysteine promotes the reaction [Omeprazole results in increased expression of HMOX1 protein] (PMID 27725188)
- NFE2L2 protein affects the reaction [Omeprazole results in increased expression of HMOX1 mRNA] (PMID 27725188)
- NFE2L2 protein affects the reaction [Omeprazole results in increased expression of HMOX1 protein] (PMID 27725188)
- Omeprazole results in increased expression of and results in increased activity of HMOX1 protein (PMID 16712795)
- Omeprazole inhibits the reaction [[Lipopolysaccharides co-treated with IFNG protein] results in increased expression of TNF protein] (PMID 19232345)
- Omeprazole inhibits the reaction [Ethanol results in decreased expression of IL10 protein] (PMID 38341112)
- Omeprazole inhibits the reaction [Ethanol results in increased expression of IL6 protein] (PMID 38341112)
- Omeprazole inhibits the reaction [N-Formylmethionine Leucyl-Phenylalanine results in increased phosphorylation of MAPK14 protein] (PMID 17406807)
- 4-(4-fluorophenyl)-2-(4-hydroxyphenyl)-5-(4-pyridyl)imidazole inhibits the reaction [Omeprazole results in increased phosphorylation of PLA2G4A protein] (PMID 25797602)
- Omeprazole inhibits the reaction [Cisplatin results in increased expression of POU2F2 protein] (PMID 30452898)
- Omeprazole inhibits the reaction [Cisplatin affects the localization of RELA protein] (PMID 30452898)
- Omeprazole inhibits the reaction [SLC22A2 protein results in increased uptake of 4-(4-dimethylaminostyryl)-1-methylpyridinium] (PMID 21599003)
- [Omeprazole results in decreased activity of SLC22A8 protein] which results in decreased uptake of Indican (PMID 36243147)
- Omeprazole inhibits the reaction [Ethanol results in increased expression of TNF protein] (PMID 38341112)
- Omeprazole affects the N-linked glycosylation of and results in increased degradation of TYR protein (PMID 25337692)

Effects on cell and tissue processes:
- aspartyl-glutamyl-valyl-aspartal inhibits the reaction [Omeprazole results in increased apoptotic process], in Jurkat Cells (PMID 15461867)
- benzyloxycarbonyl-isoleucyl-glutamyl-threonyl-aspartic acid fluoromethyl ketone inhibits the reaction [Omeprazole analog results in increased apoptotic process], in Neutrophils (PMID 18336733)
- CSF2 protein inhibits the reaction [Omeprazole analog results in increased apoptotic process], in Neutrophils (PMID 18336733)
- Glutathione inhibits the reaction [Omeprazole analog results in increased apoptotic process], in Neutrophils (PMID 18336733)
- Mercaptoethanol inhibits the reaction [Omeprazole analog results in increased apoptotic process], in Neutrophils (PMID 18336733)
- Omeprazole analog results in increased apoptotic process, in Neutrophils (PMID 18336733)
- [Omeprazole co-treated with CCKBR protein] results in increased apoptotic process (PMID 17704804)
- [[Omeprazole co-treated with CCKBR protein] results in increased apoptotic process] which results in increased expression of IER3 (PMID 17704804)
- Omeprazole inhibits the reaction [Cisplatin results in increased apoptotic process], in Kidney Tubules, Cell Line (PMID 30452898)
- Omeprazole results in increased apoptotic process, in Jurkat Cells (PMID 15461867)
- Omeprazole results in increased apoptotic process, in Neutrophils (PMID 18336733)
- Omeprazole results in increased apoptotic process, in Gastric Mucosa, Cell Line, Tumor (PMID 21092463)
- Omeprazole results in increased apoptotic process, in Gastric Mucosa, Cell Line, Transformed (PMID 21092463)
- [Omeprazole results in increased susceptibility to Cisplatin] which results in increased apoptotic process, in A549 Cells (PMID 35447140)
- Omeprazole results in decreased ATP hydrolysis activity, in Breast, Cell Line, Tumor (PMID 34871754)
- Nigericin inhibits the reaction [Omeprazole inhibits the reaction [N-Formylmethionine Leucyl-Phenylalanine results in increased calcium-mediated signaling]], in Neutrophils (PMID 17406807)
- Omeprazole inhibits the reaction [N-Formylmethionine Leucyl-Phenylalanine results in increased calcium-mediated signaling], in Neutrophils (PMID 17406807)
- Omeprazole inhibits the reaction [Cisplatin results in increased cell death], in Kidney Tubules, Cell Line (PMID 30452898)
- Omeprazole inhibits the reaction [divinyl sulfone results in increased cell death], in Hep G2 Cells (PMID 31863871)
- Omeprazole inhibits the reaction [Mustard Gas analog results in increased cell death], in Hep G2 Cells (PMID 31863871)
- Omeprazole inhibits the reaction [Mustard Gas results in increased cell death], in Hep G2 Cells (PMID 31863871)
- Omeprazole inhibits the reaction [Cisplatin results in decreased cell growth], in Kidney Tubules, Cell Line (PMID 30452898)
- GAST protein promotes the reaction [Omeprazole results in decreased cell population proliferation], in Gastric Mucosa, Cell Line, Transformed (PMID 21092463)
- GAST protein promotes the reaction [Omeprazole results in increased cell population proliferation], in Gastric Mucosa, Cell Line, Tumor (PMID 21092463)
- Omeprazole results in decreased cell population proliferation, in Gastric Mucosa, Cell Line, Transformed (PMID 21092463)
- Omeprazole results in increased cell population proliferation, in Gastric Mucosa, Cell Line, Tumor (PMID 21092463)
- Omeprazole inhibits the reaction [Ethanol results in decreased cellular metabolic process], in Stomach, Epithelial Cells, Cell Line (PMID 38341112)
- Omeprazole promotes the reaction [Immunoconjugates results in decreased cellular metabolic process], in Breast, Cell Line, Tumor (PMID 34871754)
- Omeprazole promotes the reaction [Immunoconjugates results in decreased cellular metabolic process], in Stomach, Cell Line, Tumor (PMID 34871754)
- Omeprazole promotes the reaction [Immunoconjugates results in decreased cellular metabolic process], in Ovary, Cell Line, Tumor (PMID 34871754)
- Omeprazole inhibits the reaction [Cisplatin results in increased cellular response to DNA damage stimulus], in Kidney Tubules, Cell Line (PMID 30452898)
- [Omeprazole results in increased susceptibility to Cisplatin] which affects coenzyme A metabolic process, in A549 Cells (PMID 35447140)
- [[Omeprazole results in increased susceptibility to Cisplatin] which affects coenzyme A metabolic process] which affects the abundance of 4'-phosphopantetheine, in A549 Cells (PMID 35447140)
- Omeprazole inhibits the reaction [Cisplatin results in decreased glutathione biosynthetic process], in Kidney Tubules, Cell Line (PMID 30452898)
- [Omeprazole results in increased susceptibility to Cisplatin] which affects guanosine metabolic process, in A549 Cells (PMID 35447140)
- [[Omeprazole results in increased susceptibility to Cisplatin] which affects guanosine metabolic process] which affects the abundance of Guanosine Monophosphate, in A549 Cells (PMID 35447140)
- Acetylcysteine inhibits the reaction [Omeprazole results in increased hydrogen peroxide biosynthetic process], in Fetus, Lung, Endothelial Cells, Cells, Cultured (PMID 27725188)
- Omeprazole results in increased hydrogen peroxide biosynthetic process, in Fetus, Lung, Endothelial Cells, Cells, Cultured (PMID 27725188)
- Nigericin inhibits the reaction [Omeprazole inhibits the reaction [CXCL8 protein results in increased leukocyte chemotaxis]], in Neutrophils (PMID 17406807)
- Nigericin inhibits the reaction [Omeprazole inhibits the reaction [N-Formylmethionine Leucyl-Phenylalanine results in increased leukocyte chemotaxis]], in Neutrophils (PMID 17406807)
- Omeprazole inhibits the reaction [CXCL8 protein results in increased leukocyte chemotaxis], in Neutrophils (PMID 17406807)
- Omeprazole inhibits the reaction [N-Formylmethionine Leucyl-Phenylalanine results in increased leukocyte chemotaxis], in Neutrophils (PMID 17406807)
- Omeprazole inhibits the reaction [Cisplatin results in increased lipid catabolic process], in Kidney Tubules, Cell Line (PMID 30452898)
- Omeprazole inhibits the reaction [[Ethanol results in increased lipid oxidation] which results in increased abundance of Malondialdehyde], in Stomach, Epithelial Cells, Cell Line (PMID 38341112)
- [Omeprazole results in increased susceptibility to Cisplatin] which affects pantothenate metabolic process, in A549 Cells (PMID 35447140)
- [[Omeprazole results in increased susceptibility to Cisplatin] which affects pantothenate metabolic process] which affects the abundance of 4'-phosphopantetheine, in A549 Cells (PMID 35447140)
- Omeprazole results in decreased pigment accumulation in tissues in response to UV light, in Epidermis (PMID 25337692)
- [Omeprazole co-treated with thrombin receptor-activating peptide SFLLRNPNDKY analog] results in increased platelet aggregation, in Blood Platelets (PMID 25797602)
- Omeprazole results in decreased positive regulation of melanin biosynthetic process, in Melanocytes, Cell Line (PMID 25337692)
- Omeprazole results in decreased positive regulation of melanin biosynthetic process, in Epidermis (PMID 25337692)
- Omeprazole affects protein import into nucleus, in Hep G2 Cells (PMID 31669099)
- [Omeprazole affects protein import into nucleus] which results in increased import of AHR protein, in Hep G2 Cells (PMID 31669099)
- Omeprazole inhibits the reaction [Cisplatin results in increased reactive oxygen species biosynthetic process], in Kidney Tubules, Cell Line (PMID 30452898)
- Omeprazole inhibits the reaction [Cisplatin affects regulation of mitochondrial membrane potential], in Kidney Tubules, Cell Line (PMID 30452898)
- [Omeprazole results in increased susceptibility to Cisplatin] which affects riboflavin metabolic process, in A549 Cells (PMID 35447140)
- [[Omeprazole results in increased susceptibility to Cisplatin] which affects riboflavin metabolic process] which affects the abundance of Riboflavin, in A549 Cells (PMID 35447140)
- [Omeprazole results in increased susceptibility to Cisplatin] which affects ribonucleotide metabolic process, in A549 Cells (PMID 35447140)
- [[Omeprazole results in increased susceptibility to Cisplatin] which affects ribonucleotide metabolic process] which affects the abundance of 5-formamidoimidazole-4-carboxamide ribotide, in A549 Cells (PMID 35447140)
- [Omeprazole results in increased susceptibility to Cisplatin] which affects serotonin metabolic process, in A549 Cells (PMID 35447140)
- [[Omeprazole results in increased susceptibility to Cisplatin] which affects serotonin metabolic process] which affects the abundance of N-acetylserotonin, in A549 Cells (PMID 35447140)
- [Omeprazole results in increased susceptibility to Cisplatin] which affects spermidine metabolic process, in A549 Cells (PMID 35447140)
- [[Omeprazole results in increased susceptibility to Cisplatin] which affects spermidine metabolic process] which affects the abundance of Spermidine, in A549 Cells (PMID 35447140)
- Omeprazole inhibits the reaction [Cisplatin results in decreased superoxide dismutase activity], in Kidney Tubules, Cell Line (PMID 30452898)
- [Omeprazole results in increased susceptibility to Cisplatin] which affects tryptophan metabolic process, in A549 Cells (PMID 35447140)
- [[Omeprazole results in increased susceptibility to Cisplatin] which affects tryptophan metabolic process] which affects the abundance of Tryptophan, in A549 Cells (PMID 35447140)
- [Omeprazole results in increased susceptibility to Cisplatin] which affects tyrosine metabolic process, in A549 Cells (PMID 35447140)
- [[Omeprazole results in increased susceptibility to Cisplatin] which affects tyrosine metabolic process] which affects the abundance of Tyrosine, in A549 Cells (PMID 35447140)
- [Omeprazole results in increased susceptibility to Cisplatin] which affects uracil metabolic process, in A549 Cells (PMID 35447140)
- [[Omeprazole results in increased susceptibility to Cisplatin] which affects uracil metabolic process] which affects the abundance of Uracil, in A549 Cells (PMID 35447140)
- [Omeprazole results in increased susceptibility to Cisplatin] which affects xanthine metabolic process, in A549 Cells (PMID 35447140)
- [[Omeprazole results in increased susceptibility to Cisplatin] which affects xanthine metabolic process] which affects the abundance of Xanthine, in A549 Cells (PMID 35447140)
- [Rifampin results in increased xenobiotic catabolic process] which results in increased hydroxylation of Omeprazole, in Hepatocytes, Cell Line, Tumor (PMID 27917125)
- [Rifampin results in increased xenobiotic catabolic process] which results in increased hydroxylation of Omeprazole, in Hepatocytes, Cells, Cultured (PMID 27917125)
- [Rifampin results in increased xenobiotic catabolic process] which results in increased metabolism of Omeprazole, in Blood (PMID 27917125)
- Omeprazole results in decreased xenobiotic metabolic process, in Myocytes, Cardiac, Cell Line (PMID 24021950)
- [Omeprazole results in decreased xenobiotic metabolic process] which results in decreased hydroxylation of Terfenadine, in Myocytes, Cardiac, Cell Line (PMID 24021950)
- Omeprazole results in increased xenobiotic metabolic process, in Liver, Cell Line, Tumor (PMID 35597399)
- [Omeprazole results in increased xenobiotic metabolic process] which results in increased metabolism of stiripentol, in Liver, Cell Line, Tumor (PMID 35597399)
